# Undifferentiated ES cells
Organism: Homo sapiens
Source: UniProt tissue, tissue

Members (3):
1. BCAS3, DZIP1, ESRG